Paper: PMC6053907
Pathway figure: Synthesis of Tetrasubstituted Alkenes by Tandem Metallacycle Formation/Cross-Electrophile Coupling
